Organism: Homo sapiens
Source: HGNC, functional category of intercellular communication
Parent category: receptor

Members (7):
1. COLEC10, COLEC11, COLEC12, MBL2, SFTPA1, SFTPA2, SFTPD

Category: collectin